Chorismate biosynthesis in Escherichia coli O6:K15:H31 (strain 536 / UPEC)

Class: Metabolic intermediate biosynthesis

Sub-pathway: chorismate from D-erythrose 4-phosphate and phosphoenolpyruvate
Step 2 of 7: 3-dehydroquinate synthase, gene aroB (ECP_3475), UniProt Q0TC78, EC 4.2.3.4
  7-phospho-2-dehydro-3-deoxy-D-arabino-heptonate = 3-dehydroquinate + phosphate [RHEA:21968]
  Cofactors: Co(2+), Zn(2+), NAD(+)
  Location: Cytoplasm
  Function: Catalyzes the conversion of 3-deoxy-D-arabino-heptulosonate 7-phosphate (DAHP) to dehydroquinate (DHQ).
  Evidence for the pathway: by sequence model
Step 3 of 7: 3-dehydroquinate dehydratase, gene aroD (ECP_1640), UniProt Q0THD6, EC 4.2.1.10
  3-dehydroquinate = 3-dehydroshikimate + H2O [RHEA:21096]
  Function: Involved in the third step of the chorismate pathway, which leads to the biosynthesis of aromatic amino acids. Catalyzes the cis-dehydration of 3-dehydroquinate (DHQ) and introduces the first double bond of the aromatic ring to yield 3-dehydroshikimate.
  Evidence for the pathway: by sequence model
Step 4 of 7: Shikimate dehydrogenase (NADP(+)), gene aroE (ECP_3369), UniProt Q0TCI0, EC 1.1.1.25
  shikimate + NADP(+) = 3-dehydroshikimate + NADPH + H(+) [RHEA:17737]
  Function: Involved in the biosynthesis of the chorismate, which leads to the biosynthesis of aromatic amino acids. Catalyzes the reversible NADPH linked reduction of 3-dehydroshikimate (DHSA) to yield shikimate (SA).
  Evidence for the pathway: by sequence model
Step 4 of 7: Quinate/shikimate dehydrogenase, gene ydiB (ECP_1639), UniProt Q0THD7, EC 1.1.1.282
  L-quinate + NAD(+) = 3-dehydroquinate + NADH + H(+) [RHEA:22364]
  L-quinate + NADP(+) = 3-dehydroquinate + NADPH + H(+) [RHEA:18425]
  shikimate + NADP(+) = 3-dehydroshikimate + NADPH + H(+) [RHEA:17737]
  shikimate + NAD(+) = 3-dehydroshikimate + NADH + H(+) [RHEA:17741]
  Function: The actual biological function of YdiB remains unclear, nor is it known whether 3-dehydroshikimate or quinate represents the natural substrate. Catalyzes the reversible NAD-dependent reduction of both 3-dehydroshikimate (DHSA) and 3-dehydroquinate to yield shikimate (SA) and quinate, respectively. It can use both NAD or NADP for catalysis, however it has higher catalytic efficiency with NAD.
  Evidence for the pathway: by sequence model
Step 5 of 7: Shikimate kinase 2, gene aroL (ECP_0447), UniProt Q0TKQ3, EC 2.7.1.71
  shikimate + ATP = 3-phosphoshikimate + ADP + H(+) [RHEA:13121]
  Cofactors: Mg(2+)
  Location: Cytoplasm
  Evidence for the pathway: by sequence model
Step 6 of 7: 3-phosphoshikimate 1-carboxyvinyltransferase, gene aroA (ECP_0919), UniProt Q0TJE5, EC 2.5.1.19
  3-phosphoshikimate + phosphoenolpyruvate => 5-O-(1-carboxyvinyl)-3-phosphoshikimate + phosphate [RHEA:21256]
  Location: Cytoplasm
  Function: Catalyzes the transfer of the enolpyruvyl moiety of phosphoenolpyruvate (PEP) to the 5-hydroxyl of shikimate-3-phosphate (S3P) to produce enolpyruvyl shikimate-3-phosphate and inorganic phosphate.
  Evidence for the pathway: by sequence model
Step 7 of 7: Chorismate synthase, gene aroC (ECP_2368), UniProt Q0TFB7, EC 4.2.3.5
  5-O-(1-carboxyvinyl)-3-phosphoshikimate = chorismate + phosphate [RHEA:21020]
  Cofactors: FMNH2
  Evidence for the pathway: by sequence model
